SRI (sorcin)
Signalling relations curated in SPIKE. Organism: Homo sapiens.

Interacts with: ANXA7 (IP) [PMID 16189514]; ANXA11 (IP) [PMID 16189514]; SRI (Y2H) [PMID 16189514]; SRI (Y2H) [PMID 16189514]; CALCOCO2 (Y2H) [PMID 16189514, 17145710]; GCA (IP) [PMID 16713569]; SMAD2 (Y2H) [PMID 15231748]; PSEN2 (IP) [PMID 10748169, 16189514]